Dab2 (MGI:MGI:109175)
GO-CAM causal activity model. Organism: Mus musculus.

Annotated activities:
- Dab2 acts causally upstream of or within in utero embryonic development [PMID 12413896]
- Dab2 acts causally upstream of or within cell morphogenesis (part of cell differentiation (results in acquisition of features of endodermal cell); occurs in extraembryonic visceral endoderm; results in morphogenesis of endodermal cell) [PMID 12413896]
- Dab2 acts causally upstream of or within endoderm development [PMID 22525672]
- Dab2 acts causally upstream of or within negative regulation of extrinsic apoptotic signaling pathway [PMID 15734730]
- Dab2 acts causally upstream of or within receptor-mediated endocytosis [PMID 12413896]
- Dab2 acts causally upstream of or within not endoderm development [PMID 22525672]
- Dab2 acts causally upstream of or within pinocytosis (occurs in endodermal cell; occurs in extraembryonic visceral endoderm) [PMID 16263760]
- Dab2 acts causally upstream of or within renal protein absorption [PMID 11927540]
- Dab2 has protein binding; input Pias2 [PMID 11104669]
- Dab2 has protein binding; input Unc13a [PMID 10488064]
Other statements:
- Dab2 (located in apical plasma membrane (part of embryo)) [PMID 21146513]
- Dab2 (located in cytoplasm) [PMID 11104669]
- Dab2 (located in nucleus) [PMID 11104669]
- Dab2 (located in plasma membrane (part of embryo)) [PMID 21146513]